MELK and stathmin signaling
Stathmin involvement in the maternal embryonic leucine zipper kinase pathway in glioblastoma. Suely Kazue Nagahashi Marie, et al. Proteome Sci. 2016;14:6. PMC4788929, F6

MELK and stathmin signaling. MELK can induce stathmin expression through two transcription factors, p53 and FOXM1. A tyrosine kinase receptor (TKR) is activated by phosphorylation after binding to a ligant. Growth factor receptor-bound protein 2 (GRB2) binds to the phophorylated residue of TKR and to Son of Sevenless homologs (SOS). GRB/SOS complex activates phosphoinositide 3-kinase (PI3K) and RAS-MAPK signaling pathways. Activation of mitogen-activated protein kinase (MAPK) and phosphoinositide 3-kinase (PI3K) signaling pathways results in phosphorylation of stathmin on serine sites and consequent microtubule stability and cell cycle progression. Stathmin may be dephosphorylated by protein phosphatase 1 (PP1), protein phosphatase 2A (PP2A) and protein phosphatase 2B (PP2B), resulting in microtubule instability. TKR: tyrosine kinase receptor; P: phosphorylation

Text mining of the figure suggests these Homo sapiens genes: GRB2, SHE, MELK
Text mining of the figure suggests these Mus musculus genes: Grb2, She, ras, Melk
